# High-throughput cluster 179
Organism: Saccharomyces cerevisiae S288C
Source: YHTP2008, clusters from affinity purification and mass spectrometry

Subunits:
- MMS2
- SIP5
- UBC13

Related known complex: Ubiquitin conjugation enzyme complex